Reaction: D-mannose [side 1] + Na(+) [side 1] = D-mannose [side 2] + Na(+) [side 2]
Mass and charge balanced. Transport between compartments.
Compounds:
- D-mannose (MNXM1364107; chebi:4208), C6H12O6, charge 0, SMILES OC[C@H]1OC(O)[C@@H](O)[C@@H](O)[C@@H]1O
- Na(+) (MNXM27; chebi:29101), Na, charge 1, SMILES [Na+]

The same reaction in each source database:
- BiGG: D-Mannose [cytosol] + Sodium [cytosol] = D-Mannose [extracellular] + Sodium [extracellular]
- Rhea: D-mannose(out) + Na(+)(out) = D-mannose(in) + Na(+)(in)
- VMH: Sodium [extracellular] + D-Mannose [extracellular] => Sodium [cytosol] + D-Mannose [cytosol]

Names: D-mannose transport via sodium cotransport

Source identifiers: BiGG MANt4, Rhea 72907, VMH MANt4
MetaNetX MNXR101404
